MNXR204278: reaction in the MetaNetX namespace

Reaction: Atorvastatin-lactone-ether-glucuronide / G3 [side 1] = Atorvastatin-lactone-ether-glucuronide / G3 [side 2]
Mass and charge balanced. Transport between compartments.

The same reaction in each source database:
- VMH ATVLACGLUCt: atorvastatin-lactone-ether-glucuronide / G3 [extracellular] => atorvastatin-lactone-ether-glucuronide / G3 [cytosol]
- VMH ATVLACGLUCtex: atorvastatin-lactone-ether-glucuronide / G3 [extracellular] => atorvastatin-lactone-ether-glucuronide / G3 [periplasm]
